2-chloro-N-(2,6-diethylphenyl)-N-hydroxymethylacetamide (cpd34199) in ModelSEED biochemistry

formula C13H18ClNO2, charge 0, mass 255.744; SMILES CCc1cccc(CC)c1N(CO)C(=O)CCl; InChIKey ZROZUVJQGAITPU-UHFFFAOYSA-N

MetaCyc CPD-18955

Formed in:
- H2O + Butachlor <=> n-Butanol + 2-chloro-N-(2,6-diethylphenyl)-N-hydroxymethylacetamide (rxn45801)
Consumed in:
- Donor-H2 + 2-chloro-N-(2,6-diethylphenyl)-N-hydroxymethylacetamide <=> H2O + Acceptor + 2-chloro-N-(2,6-diethylphenyl)-N-methylacetamide (rxn43549)